Reaction: 1,2-Diacyl-sn-glycerol(16:1(9Z)/20:5(5Z,8Z,11Z,14Z,17Z)) + Phosphatidylethanolamine(16:1(9Z)/18:1(9Z)) = Triacylglycerol (16:1(9Z)/20:5(5Z,8Z,11Z,14Z,17Z)/18:1(9Z)) + a 1-acyl-sn-glycero-3-phosphoethanolamine (n-C16:1)
Not balanced or not checked.
Compounds:
- 1,2-Diacyl-sn-glycerol(16:1(9Z)/20:5(5Z,8Z,11Z,14Z,17Z)) (MNXM1091529; biggM:12dgr1619Z205n3)
- Phosphatidylethanolamine(16:1(9Z)/18:1(9Z)) (MNXM1093858; biggM:pe1619Z1819Z)
- Triacylglycerol (16:1(9Z)/20:5(5Z,8Z,11Z,14Z,17Z)/18:1(9Z)) (MNXM1094206; biggM:tag1619Z205n31819Z)
- a 1-acyl-sn-glycero-3-phosphoethanolamine (n-C16:1) (MNXM6601; metacycM:CPD0-2151), C21H42NO7P, charge 0, SMILES CCCCCCCCC=CCCCCCC(=O)OC[C@@H](O)COP(=O)([O-])OCC[NH3+]

The same reaction in each source database:
- BiGG: 1-Acyl-sn-glycero-3-phosphoethanolamine (n-C16:1) + Triacylglycerol (16:1(9Z)/20:5(5Z,8Z,11Z,14Z,17Z)/18:1(9Z)) = 1,2-Diacyl-sn-glycerol(16:1(9Z)/20:5(5Z,8Z,11Z,14Z,17Z)) + Phosphatidylethanolamine(16:1(9Z)/18:1(9Z))

Names: Phospholipid: diacylglycerol acyltransferase (16:1(9Z)/20:5(5Z,8Z,11Z,14Z,17Z)/18:1(9Z))

Source identifiers: BiGG PLDAGAT_HDE_EPA_OLE_PE_11_c
MetaNetX MNXR161333
